Caption: The proposed sialic acid biosynthetic pathway for H. ducreyi. NeuAc is scavenged from the environment, activated to CMP-NeuAc by CMP-NeuAc synthetase, and transferred onto an acceptor-LOS by a sialyltransferase.
Paper: Metabolic incorporation of unnatural sialic acids into Haemophilus ducreyi lipooligosaccharides. Scarlett Goon, et al. Proc Natl Acad Sci U S A. 2003 Mar 18;100(6):3089-3094. PMC152251, F1
Pathway figure: The proposed sialic acid biosynthetic pathway for H
